Schematic pathway of ROS generation and induction of DA neurons death
The Sources of Reactive Oxygen Species and Its Possible Role in the Pathogenesis of Parkinson's Disease. Minrui Weng, et al. Parkinsons Dis. 2018;2018:9163040. PMC6139203, F1

Schematic pathway of ROS generation and induction of DA neurons death. Mitochondria dysfunction, dopamine, neuroinflammation, iron, and genetic mutations solely or synergistically induce ROS generation, which could induce dopaminergic neurons death via protein, lipid, and DNA oxidation.

Automatic matches of the figure's words to Mus musculus gene names (unchecked): Cat, da, oh
